# FBXO25
Type: protein
Organism: Homo sapiens
Identifier: Q8TCJ0
Protein name: F-box only protein 25

Targets:
1. FBXO25 up-regulates the activity of Cullin 1-RBX1-Skp1 (complex) by binding. PMID 23940030
2. FBXO25 destabilizes ELK1 by binding. PMID 23940030
3. FBXO25 destabilizes HAX1 by ubiquitination. PMID 25419709